AAD3 (SGD:S000000704)
GO-CAM causal activity model. Organism: Saccharomyces cerevisiae S288C.

Annotated activities:
- AAD3 has aryl-alcohol dehydrogenase (NADP+) activity [PMID 10572264]
- AAD3 acts in aldehyde metabolic process [PMID 10572264]
Other statements:
- AAD3 has no recorded location [GO_REF:0000015]